1-(4-chlorophenyl)-3-(3-(6-pyrrolidin-1-ylpyridin-2-yl)phenyl)urea
Homo sapiens, Comparative Toxicogenomics Database, MeSH C526691

1-(4-chlorophenyl)-3-(3-(6-pyrrolidin-1-ylpyridin-2-yl)phenyl)urea affects the localization of protein:
- CNR1 (PMID 30322873)

1-(4-chlorophenyl)-3-(3-(6-pyrrolidin-1-ylpyridin-2-yl)phenyl)urea analog affects the localization of protein:
- CNR1 (PMID 30322873)

Interactions in context:
- 1-(4-chlorophenyl)-3-(3-(6-pyrrolidin-1-ylpyridin-2-yl)phenyl)urea analog inhibits the reaction [Rimonabant binds to CNR1 protein] (PMID 30322873)
- 1-(4-chlorophenyl)-3-(3-(6-pyrrolidin-1-ylpyridin-2-yl)phenyl)urea analog promotes the reaction [3-(2-hydroxy-4-(1,1-dimethylheptyl)phenyl)-4-(3-hydroxypropyl)cyclohexanol binds to CNR1 protein] (PMID 30322873)
- 1-(4-chlorophenyl)-3-(3-(6-pyrrolidin-1-ylpyridin-2-yl)phenyl)urea inhibits the reaction [Rimonabant binds to CNR1 protein] (PMID 30322873)
- 1-(4-chlorophenyl)-3-(3-(6-pyrrolidin-1-ylpyridin-2-yl)phenyl)urea promotes the reaction [3-(2-hydroxy-4-(1,1-dimethylheptyl)phenyl)-4-(3-hydroxypropyl)cyclohexanol binds to CNR1 protein] (PMID 30322873)
